An enzyme

Reaction:
  phytyl diphosphate + 2-carboxy-1,4-naphthoquinone = demethylphylloquinone + diphosphate + CO2

Reactions in KEGG:
  Phytyl diphosphate + 2-Carboxy-1,4-naphthoquinone <=> 2-Phytyl-1,4-naphthoquinone + Diphosphate + CO2 (R12255)

Substrates:
  phytyl diphosphate; 2-carboxy-1,4-naphthoquinone

Products:
  demethylphylloquinone; diphosphate; CO2

Pathways:
  Ubiquinone and other terpenoid-quinone biosynthesis (map00130)
  Metabolic pathways (map01100)
  Biosynthesis of secondary metabolites (map01110)

Name of this enzyme: 2-carboxy-1,4-naphthoquinone phytyltransferase
EC 2.5.1.130
Class: Transferases > Transferring alkyl or aryl groups, other than methyl groups > Transferring alkyl or aryl groups, other than methyl groups (only sub-subclass identified to date)
Systematic name: phytyl-diphosphate:2-carboxy-1,4-naphthoquinone phytyltransferase
Also called: menA (gene name); ABC4 (gene name); 1,4-dioxo-2-naphthoate phytyltransferase; 1,4-diketo-2-naphthoate phytyltransferase

Comment:
  This enzyme, found in plants and cyanobacteria, catalyses a step in the synthesis of phylloquinone (vitamin K1), an electron carrier associated with photosystem I. The enzyme catalyses the transfer of the phytyl chain synthesized by EC 1.3.1.83, geranylgeranyl diphosphate reductase, to 2-carboxy-1,4-naphthoquinone.

Orthologs:
  2-carboxy-1,4-naphthoquinone phytyltransferase (ABC4, menA, K23094): Arabidopsis ABC4

History:
  EC 2.5.1.130 created 2015

References:
  Johnson TW et al. Recruitment of a foreign quinone into the A(1) site of photosystem I. I. Genetic and physiological characterization of phylloquinone biosynthetic pathway mutants  in Synechocystis sp. pcc 6803. J Biol Chem 275:8523-30 (2000) PMID:10722690
  Shimada H et al. Inactivation and deficiency of core proteins of photosystems I and II caused by genetical phylloquinone and plastoquinone deficiency but retained lamellar structure in a T-DNA mutant of Arabidopsis. Plant J 41:627-37 (2005) PMID:15686525
